GPR1 (SGD:S000002193)
Organism: Saccharomyces cerevisiae S288C
Type: Gene Ontology causal activity model

Annotated activities:
- GPR1 has D-glucose binding [mutant phenotype: PMID 15494315]
- GPR1 has G protein-coupled receptor activity [physical interaction: PMID 9524122]
- GPR1 acts in pseudohyphal growth [mutant phenotype: PMID 10655215]
- GPR1 acts in hexose mediated signaling [mutant phenotype: PMID 10655215]
- GPR1 acts in detection of sucrose stimulus [mutant phenotype: PMID 15494315]
- GPR1 acts in glucose mediated signaling pathway [mutant phenotype: PMID 9813141]
- GPR1 acts in invasive growth in response to glucose limitation [mutant phenotype: PMID 12150916]
- GPR1 acts in G protein-coupled receptor signaling pathway [physical interaction: PMID 9524122]
- GPR1 acts in sucrose mediated signaling [mutant phenotype: PMID 15494315]
Other statements:
- GPR1 (located in plasma membrane) [direct assay: PMID 10655215]